MNXR149820: sarcosine reductase

Reaction: H(+) + sarcosine + a reduced thioredoxin + phosphate = methylamine + acetyl phosphate + an oxidized thioredoxin + H2O
Mass and charge balanced.
Compounds:
- H(+) (MNXM1; mnx:PROTON), H, charge 1, SMILES [H+]
- sarcosine (MNXM300; chebi:57433), C3H7NO2, charge 0, SMILES C[NH2+]CC(=O)[O-]
- a reduced thioredoxin (MNXM741335; metacycM:Red-Thioredoxin), C10H14N4O4S2*4, charge 0, SMILES [*]NC(CS)C(=O)NC([*])C(=O)NC([*])C(=O)NC(CS)C([*])=O
- phosphate (MNXM9; chebi:43474), HO4P, charge -2, SMILES [H]OP(=O)([O-])[O-]
- methylamine (MNXM255; chebi:59338), CH6N, charge 1, SMILES [H]C([H])([H])[N+]([H])([H])[H]
- acetyl phosphate (MNXM280; chebi:22191), C2H3O5P, charge -2, SMILES CC(=O)OP(=O)([O-])[O-]
- an oxidized thioredoxin (MNXM729078; metacycM:Ox-Thioredoxin), C10H12N4O4S2*4, charge 0, SMILES [*]NC1CSSCC(C([*])=O)NC(=O)C([*])NC(=O)C([*])NC1=O
- H2O (WATER; mnx:WATER), H2O, charge 0, SMILES [H]O[H]
EC numbers: 1.21.4.3 (sarcosine reductase)

The same reaction in each source database:
- MetaCyc 1.21.4.3-RXN: acetyl phosphate + methylamine + H2O + an oxidized thioredoxin <= sarcosine + phosphate + a reduced thioredoxin + H+
